Organism: Bifidobacteriaceae
Source: RegPrecise 3
Regulator type: Transcription factor
Regulation mode: activator
Genomes: Bifidobacterium longum NCC2705 (4 genes); Bifidobacterium adolescentis ATCC 15703 (5 genes); Bifidobacterium longum subsp. infantis ATCC 15697 (4 genes); Bifidobacterium dentium Bd1 (5 genes); Bifidobacterium animalis subsp. lactis AD011 (4 genes); Bifidobacterium breve DSM 20213 (4 genes); Bifidobacterium angulatum DSM 20098 (5 genes)
Most common sites: TTTATTGCGTTAATCACAAAATA, TATTTTGTGATTAACGCAATAAA, TACTTTCCAAGAATAACAAAATA, TATTTTGTTATTCTTGGAAAGTA, TACTTTCCGAAAGAAACAAACAC, GATTTTGTTATTCTGAGAAAGTA

Regulated gene orthologs, most conserved first:
- rafB (Raffinose ABC transporter, substrate-binding protein): 7 of 7 genomes (BL1521, BAD_1574, Blon_2458, BDP_2226, BLA_1522, BIFBRE_00616, BIFANG_00401)
- rafC (Raffinose ABC transporter, permease protein 1): 7 of 7 genomes (BL1522, BAD_1573, Blon_2457, BDP_2225, BLA_1521, BIFBRE_00615, BIFANG_00400)
- rafD (Raffinose ABC transporter, permease protein 2): 7 of 7 genomes (BL1523, BAD_1572, Blon_2456, BDP_2224, BLA_1520, BIFBRE_00614, BIFANG_00399)
- rafR (Raffinose utilization transcriptional regulator, ROK family): 7 of 7 genomes (BL1520, BAD_1575, Blon_2459, BDP_2227, BLA_1523, BIFBRE_00617, BIFANG_00405)
- agaL (Alpha-galactosidase (EC 3.2.1.22)): 3 of 7 genomes (BAD_1576, BDP_2229, BIFANG_00406)

Regulog: RafR - Bifidobacteriaceae
Biological process: Raffinose utilization
Regulator family: ROK
